Possible MBW and WRKY transcriptional models for the regulation of the flavonoid pigment pathway
Advances in the MYB–bHLH–WD Repeat (MBW) Pigment Regulatory Model: Addition of a WRKY Factor and Co-option of an Anthocyanin MYB for Betalain Regulation. Alan Lloyd, et al. Plant Cell Physiol. 2017 Sep;58(9):1431-1441. PMC5914458, F2

Possible MBW and WRKY transcriptional models for the regulation of the flavonoid pigment pathway. In (A), the MBW complex controls the expression of the LBGs and the WRKY gene (PH3 in Petunia, TTG2 in Arabidopsis). The WRKY protein then possibly enters the MBW complex, via physical interaction with the WDR protein (AN11 in Petunia and TTG1 in Arabidopsis), and narrows the range of LBG targets to the vacuole acidification and transport genes: PH1 and PH5 in Petunia, TT12 and TT13/AHA10 in Arabidopsis. In (B), the MBW complex regulates the LBGs and the WRKY gene but then the WRKY and WDR proteins physically interact possibly to form a separate transcriptional complex, without the MYB and bHLH proteins, that narrowly targets the vacuole acidification and transport genes. Ph: Petunia hybrida; At: Arabidopsis thaliana; LBGs: late biosynthetic genes of the flavonoid pigment pathway.
